MetaCyc pathway: D-altritol and galactitol degradation

4 reactions in ModelSEED biochemistry, ordered through shared intermediates.

1. rxn02095 | Galactitol:NAD+ 2-oxidoreductase | NAD + Dulcose <=> NADH + H+ + D-Tagatose | EC 1.1.1.16; dG'0 2.6 +/- 0.0 kcal/mol (openTECR)
2. rxn43320 | unnamed reaction | ATP + D-Tagatose <=> ADP + H+ + keto-D-tagatose 6-phosphate | dG'0 -0.1 +/- 0.5 kcal/mol (eQuilibrator)
3. rxn47827 | unnamed reaction | keto-D-tagatose 6-phosphate <=> CPD-15709 | EC 5.1.3.40; dG'0 0.0 +/- 0.0 kcal/mol (eQuilibrator)
4. rxn44466 | unnamed reaction | NAD + D-Talitol <=> NADH + H+ + D-Tagatose | EC 1.1.1.407; dG'0 2.2 +/- 1.0 kcal/mol (openTECR)

Classes: Sugar Alcohol Degradation; Sugar Derivative Degradation; Secondary Metabolite Degradation; Degradation/Utilization/Assimilation